Organism: Homo sapiens
Category: Drug Action

Compounds and other labels in the diagram
Telmisartan

Pathway: Telmisartan Drug Metabolism Action Pathway (PW145064)